Organism: Homo sapiens

Regulation collected from pathway and interaction resources:
- Binding partners, no direction known: SIRT1 [HPRD, SPIKE; PMID 18485871]; SUV39H1 [HPRD, SPIKE; PMID 18485871]

Intercellular roles and location: intracellular

Target: RRP8
Identifier: O43159
Protein name: Ribosomal RNA-processing protein 8